GW 4064
Rattus norvegicus, Comparative Toxicogenomics Database, MeSH C412815

GW 4064 results in increased expression of mRNA:
- Abcb11, Abcc2, Nr0b2, Slc10a1, Slco1a1 (PMID 14623915)
- Nr1h4, Ppara, Pparg (PMID 15980055)
- Abcb4 (PMID 15644430)

GW 4064 results in decreased expression of mRNA:
- Cyp7a1, Cyp8b1, Fas, Tnfrsf10b (PMID 14623915)
- Col1a1 (PMID 15980055)
- Edn1 (PMID 16357303)
- Slc10a1 (PMID 15644430)

GW 4064 results in decreased activity of protein:
- Gpt (PMID 14623915)

Interactions in context:
- GW 4064 inhibits the reaction [Ethinyl Estradiol results in decreased expression of ABCB11 mRNA] (PMID 27090119)
- GW 4064 inhibits the reaction [Ethinyl Estradiol results in decreased expression of ABCC2 protein] (PMID 27090119)
- GW 4064 binds to and results in increased activity of NR1H4 protein (PMID 14623915, 22918042)
- GW 4064 inhibits the reaction [Ethinyl Estradiol results in decreased expression of SLCO1A2 mRNA] (PMID 27090119)
